# Dasotraline
KEGG drug group DG01989

[Class]
* Neuropsychiatric agent
* DG03059  Noradrenalin and dopamine reuptake inhibitor (NDRI)

[Members]
* D10700  Dasotraline (USAN/INN)
* D10870  Dasotraline hydrochloride (USAN)
